Reaction: C78-alpha-mycolate-ACP (MNXM1092636) + D-Mannosyl-1-phosphoundecaprenol (MNXM1094023) = C78-alpha-mycolate-PP (MNXM1092637) + acyl carrier protein
Not balanced or not checked.
Compounds:
- C78-alpha-mycolate-ACP (MNXM1092636; biggM:c78mycolateACP)
- D-Mannosyl-1-phosphoundecaprenol (MNXM1094023; biggM:ppm)
- C78-alpha-mycolate-PP (MNXM1092637; biggM:c78mycolatepp)
- acyl carrier protein (named as in the source reaction)

The same reaction in each source database:
- BiGG: Acyl carrier protein + C78-alpha-mycolate-PP = D-Mannosyl-1-phosphoundecaprenol + C78-alpha-mycolate-ACP

Names: MNXR90581

Source identifiers: BiGG MYCOPP
MetaNetX MNXR159733
